MNXR202241: reaction in the MetaNetX namespace

Reaction: L-fucono-1,4-lactone = L-fucono-1,5-lactone
Mass and charge balanced.

The same reaction in each source database:
- MetaCyc RXN-22638: L-fucono-1,5-lactone => L-fucono-1,4-lactone
- Rhea 75235: L-fucono-1,5-lactone = L-fucono-1,4-lactone
